Category: Interleukin-1 receptor-associated kinase (IRAK) family
Organism: Homo sapiens
Source: scConnect, family

Members (4):
1. IRAK1, IRAK2, IRAK3, IRAK4